N-(4-chlorophenyl)-1-((3-(furan-2-yl)phenyl)carbonyl)piperidine-3-carboxamide
Mus musculus, Comparative Toxicogenomics Database, MeSH C000589288

Interactions in context:
- N-(4-chlorophenyl)-1-((3-(furan-2-yl)phenyl)carbonyl)piperidine-3-carboxamide inhibits the reaction [lysophosphatidic acid results in increased expression of ACTA2 mRNA] (PMID 24706986)
- N-(4-chlorophenyl)-1-((3-(furan-2-yl)phenyl)carbonyl)piperidine-3-carboxamide inhibits the reaction [lysophosphatidic acid results in increased expression of CCN2 mRNA] (PMID 24706986)
- N-(4-chlorophenyl)-1-((3-(furan-2-yl)phenyl)carbonyl)piperidine-3-carboxamide inhibits the reaction [lysophosphatidic acid results in increased expression of COL1A2 mRNA] (PMID 24706986)
